Curated chemical-gene interactions, Comparative Toxicogenomics Database
Organism: Homo sapiens

The compound results in increased expression of mRNA:
- PPARG (PMID 32473317)

The compound results in increased activity of protein:
- XBP1 (PMID 20143881)

Interactions in context:
- the compound inhibits the reaction [[6-fluorotestosterone co-treated with Norgestrel] binds to and results in increased activity of AR protein] (PMID 33049310)
- the compound binds to and results in decreased activity of ESR1 protein (PMID 33049310)
- the compound binds to and results in increased activity of ESR2 protein (PMID 33049310)
- the compound binds to and results in increased activity of NR1I2 protein (PMID 33049310)
- the compound binds to and results in increased activity of PPARG protein (PMID 33049310)

Effects on cell and tissue processes:
- the compound results in decreased cellular metabolic process, in Neutrophils (PMID 36528879)
- the compound results in decreased cellular metabolic process, in Epithelial Cells (PMID 36528879)
- the compound results in decreased cellular metabolic process, in Macrophages (PMID 36528879)
- the compound results in decreased cellular metabolic process, in THP-1 Cells (PMID 36528879)

Compound: d,d-T80-prallethrin (MeSH C055818)
